# Metahexamide (INN)
KEGG drug D07117

## Properties
* Formula: C14H21N3O3S
* Exact mass: 311.1304
* Mol weight: 311.40

## Efficacy
* Antidiabetic, Hypoglycemic, Sulfonylurea receptor agonist

## Targets
* ABCC8 (SUR1)

## Pathways of the targets
* ABC transporters (hsa02010)
* Insulin secretion (hsa04911)
* Type II diabetes mellitus (hsa04930)

## Interactions
* Drug interaction

## Class
* Antidiabetic agent
* DG01508  Sulfonylurea receptor agonist
* DG01734  Sulfonylurea
* DG02044  Hypoglycemic agent
* DG01734  Sulfonylurea

## Classification
* Anatomical Therapeutic Chemical (ATC) classification > A ALIMENTARY TRACT AND METABOLISM > A10 DRUGS USED IN DIABETES > A10B BLOOD GLUCOSE LOWERING DRUGS, EXCL. INSULINS > A10BB Sulfonylureas > A10BB10 Metahexamide
* Drug groups > Antidiabetic agent > DG01508  Sulfonylurea receptor agonist > DG01734  Sulfonylurea
* Drug groups > Antidiabetic agent > DG02044  Hypoglycemic agent > DG01734  Sulfonylurea
* Target-based classification of drugs > Transporters > ABC transporters > ABCC subfamily > ABCC8 (SUR1)

## Comment
* Sulfonylurea
* ATC code: A10BB10

## Cross-references
* CAS: 565-33-3
* PubChem: 51091456
* LigandBox: D07117
* NIKKAJI: J9.421H
